Text mining of the figure suggests these Homo sapiens genes: PTCH1, MICE, SHH, GFAP, SOX2, DCX
Text mining of the figure suggests these Mus musculus genes: Ptch1, Shh, Gfap, Sox2, Dcx

Caption: Sonic Hedgehog (Shh)-dependent morphological, cellular and molecular alterations in the dentate gyrus (DG) of Ptch1+/– mice.Schematic model in which Shh pathway activation positively feeds into the activities of the Notch signaling pathway resulting in upregulation of TLX, a direct target of Notch1/recombining binding protein suppressor of hairless (RBPJ), positively regulated by Sex determining region Y (SRY) box 2 (Sox2) and overexpressed in the DG of Ptch1+/– mice. TLX is a critical transcription factors for balancing neural stem cells (NSCs) maintenance with neuronal differentiation and its upregulation is likely to promote neurogenic division and repress terminal differentiation, leading to tumor antigen presenting (TAP) cells accumulation and depletion of newborn neurons and astrocytes. The outcomes of this dysregulation are cellular and molecular defects in the hippocampus of Ptch1+/– mice associated with DG elongation, and alterations in mouse behaviour. Significantly up- and down-regulated genes are indicated in red and blue, respectively. Activation (arrow lines); inhibition (cut lines). Modified from Antonelli et al. (2018). GFAP: Glial fibrillary acidic protein; RGL: radial glia-like cells; DCX: doublecortin; Ptch1: Patched1.
Paper: Sonic hedgehog signaling controls dentate gyrus patterning and adult neurogenesis in the hippocampus. Francesca Antonelli, et al. Neural Regen Res. 2019 Jan;14(1):59-61. PMC6263010, F2
Pathway figure: Sonic hedgehog signaling controls dentate gyrus patterning and adult neurogenesis in the hippocampus
